Organism: Mammalia
Source: CORUM
Cell line: COS7 cells
Purification: coimmunoprecipitation
Reference: PMID 18950639

Subunits (3):
- VAC14: Protein VAC14 homolog
- Pikfyve: 1-phosphatidylinositol 3-phosphate 5-kinase
- FIG4: Polyphosphoinositide phosphatase

Complex: PAS (PIKfyve-ArPIKfyve-Sac3) complex
ArPIKfyve is the principal organizer interacting with both Sac3 and PIKfyve, whereas Sac3 is permissive for maximal PIKfyve-ArPIKfyve association in the PAS complex.
Functions: phosphatidylinositol biosynthetic process; endocytosis; phosphatidylinositol-mediated signaling
